Category: Metallo-beta-lactamase fold containing family
Organism: Homo sapiens
Source: HGNC, mainclass

Members (2):
CMAHP, NAPEPLD